HNRNPM: innate immunity interactions
Curated in InnateDB. Organism: Homo sapiens.

- EEB physically associates with HNRNPM (physical association). anti bait coimmunoprecipitation, epithelial cell, prostate gland, PMID 24457600
- NFAT5 forms a complex with DHX9, PARP1, EFTUD2, DDX21, HNRNPF, HNRNPM, DDX17, HSPA8, PRKDC, HSP90AB1, SNRNP200, XRCC5, HNRNPK, HNRNPU (complex assembly). anti tag coimmunoprecipitation, epithelial cell, embryonic kidney cell line, PMID 17148781
- NFAT5 forms a complex with PRKDC, DHX9, DDX21, XRCC5, HNRNPM, HSPA8, HNRNPK, HNRNPF, and HSP90AB1 (complex assembly). anti tag coimmunoprecipitation, epithelial cell, embryonic kidney cell line, PMID 17148781